glyceric acid
Rattus norvegicus, Comparative Toxicogenomics Database, MeSH C042971

Effects on cell and tissue processes:
- [Cisplatin affects carbohydrate metabolic process] which results in increased abundance of glyceric acid, in Serum (PMID 39182635)
- [Vitamin E affects regulation of metabolic process] which results in decreased abundance of glyceric acid, in Serum (PMID 28923436)
